Organism: Methanocaldococcus jannaschii (strain ATCC 43067 / DSM 2661 / JAL-1 / JCM 10045 / NBRC 100440) (Methanococcus jannaschii)

Sub-pathway: sulfoacetaldehyde from phosphoenolpyruvate and sulfite
Step 1 of 4: Phosphosulfolactate synthase, gene comA (MJ0255), UniProt Q57703, EC 4.4.1.19
  (2R)-O-phospho-3-sulfolactate = phosphoenolpyruvate + sulfite + H(+) [RHEA:22784]
  Cofactors: Mg(2+)
  Function: Catalyzes the addition of sulfite to phosphoenolpyruvate (PEP) to yield (2R)-phospho-3-sulfolactate (PSL).
Step 2 of 4: 2-phosphosulfolactate phosphatase, gene comB (MJ1140), UniProt Q58540, EC 3.1.3.71
  (2R)-O-phospho-3-sulfolactate + H2O = (2R)-3-sulfolactate + phosphate [RHEA:23416]
  Cofactors: Mg(2+)
  Regulation: Inhibited by vanadate.
  Function: Hydrolyzes both enantiomers of 2-phosphosulfolactate. Able to hydrolyze both enantiomers of 2-hydroxycarboxylic acids with pseudosymmetric centers of inversion. Specifically hydrolyzes (S)-phospholactate and (S)-phosphoglycerate.
Step 3 of 4: L-sulfolactate dehydrogenase, gene comC (MJ1425), UniProt Q58820, EC 1.1.1.337
  (2R)-3-sulfolactate + NAD(+) => 3-sulfopyruvate + NADH + H(+) [RHEA:15533] PMID:10850983
  2-oxoglutarate + NADH + H(+) => (S)-2-hydroxyglutarate + NAD(+) [RHEA:57172] PMID:10850983, PMID:11451450
  (S)-malate + NAD(+) = oxaloacetate + NADH + H(+) [RHEA:21432] PMID:10850983, PMID:11451450
  (S)-lactate + NAD(+) = pyruvate + NADH + H(+) [RHEA:23444] PMID:11451450
  a (2S)-2-hydroxycarboxylate + NAD(+) = a 2-oxocarboxylate + NADH + H(+) [RHEA:34555] PMID:10850983, PMID:11451450, PMID:15014443
  Location: Cytoplasm
  Function: NAD-dependent oxidoreductase that catalyzes the oxidation of (R)-sulfolactate to sulfopyruvate, a step in the biosynthesis of the methanogenic cofactor coenzyme M. Is also able to catalyze the reverse reaction, even more efficiently (PubMed:10850983). Can reduce 2-oxoglutarate to (S)-2-hydroxyglutarate, a compound required for methanopterin biosynthesis. In vitro, can oxidize other (S)-2-hydroxycarboxylates such as (S)-malate and (S)-lactate, and reduce other 2-oxocarboxylates, such as oxaloacetate and pyruvate, to the corresponding (S)-2-hydroxycarboxylates (PubMed:10850983, PubMed:11451450, PubMed:15014443). Cannot use 2-oxoglutarate/(S)-2-hydroxyglutarate as substrate (PubMed:10850983). Is highly less efficient with NADP(+)/NADPH as cosubstrate (PubMed:10850983).
  Evidence for the pathway: curator inference (PMID:10850983)
Step 4 of 4: Sulfopyruvate decarboxylase subunit alpha, gene comD (MJ0255.1), UniProt P58415, EC 4.1.1.79
  3-sulfopyruvate + H(+) = sulfoacetaldehyde + CO2 [RHEA:20948] PMID:10940029
  Regulation: Inhibited by oxygen when heated in air at 80 degrees Celsius. The enzyme is reactivated by addition of dithionite.
  Evidence for the pathway: curator inference (PMID:10940029)
Step 4 of 4: Sulfopyruvate decarboxylase subunit beta, gene comE (MJ0256), UniProt P58416, EC 4.1.1.79
  3-sulfopyruvate + H(+) = sulfoacetaldehyde + CO2 [RHEA:20948] PMID:10940029
  Cofactors: thiamine diphosphate
  Regulation: Inhibited by oxygen when heated in air at 80 degrees Celsius. The enzyme is reactivated by addition of dithionite.
  Function: Involved in the biosynthesis of the coenzyme M (2-mercaptoethanesulfonic acid). Catalyzes the decarboxylation of sulfopyruvate to sulfoacetaldehyde.
  Evidence for the pathway: curator inference (PMID:10940029)

Pathway: coenzyme M biosynthesis (cofactor biosynthesis) in Methanocaldococcus jannaschii (strain ATCC 43067 / DSM 2661 / JAL-1 / JCM 10045 / NBRC 100440) (Methanococcus jannaschii).
